# GIT1 (GIT ArfGAP 1)

Organism: Homo sapiens
Source: PhosphoSitePlus regulatory sites

Modified sites with a known effect (8):
- S46 phosphorylation: RSLGRHIsIVKHLRH | domain ArfGap | function: intracellular localization | process: cell motility, induced; cell adhesion, induced | PMID 22893698
- Y246 phosphorylation: PDHKNGHyIIPQMAD | function: molecular association, regulation; protein conformation; activity, inhibited | process: cell motility, induced | protein binding: PXN (induced) | PMID 24699139
- Y284 phosphorylation: EELAMDVyDEVDRRE | domain GIT_SHD | function: molecular association, regulation; protein conformation; activity, inhibited | process: cell motility, induced | protein binding: PXN (induced) | PMID 24699139
- Y321 phosphorylation: FLPVNPEySATRNQG | function: molecular association, regulation; intracellular localization | process: cell motility, induced; cell adhesion, altered | protein binding: FAK (induced) | note: GIT1 Y321 is necessary  for FAK activation localization at focal adhesions | PMID 22302306
- Y383 phosphorylation: DLDDQHDyDSVASDE | function: intracellular localization | process: cell motility, altered; cytoskeletal reorganization | note: important for podosome formation and PLC gamma activation | PMID 20689073
- Y545 phosphorylation: ELEDDAIySVHVPAG | function: molecular association, regulation | process: cell motility, induced | protein binding: PXN (disrupted); Hic-5 (disrupted) | note: phosphorylation-dephosphorylation required for coordinated cell movement, Y545-p was essential for Git1-mediated protrusion activity. | PMID 25742295
- S700 phosphorylation: PALEPVRsSLRLLNA | domain GIT1_C | function: molecular association, regulation | process: cytoskeletal reorganization | protein binding: PXN iso2 (induced) | PMID 16797488
- T765 phosphorylation: KQLVTITtREKKQ__ | domain GIT1_C | function: molecular association, regulation | protein binding: liprin alpha 1 (disrupted); PXN (induced) | PMID 30737283

Protein type: GAP; GAP, ARF; Motility/polarity/chemotaxis
UniProt: Q9Y2X7-3
